Reaction: 4-hydroxyphthalic acid (MNXM10205) = 3-hydroxybenzoate (MNXM1091763) + CO2 (MNXM13) + H(+) (MNXM1)
Mass and charge balanced.
Compounds:
- 4-hydroxyphthalic acid (MNXM10205; chebi:27600), C8H6O5, charge 0, SMILES O=C(O)C1=C(C(=O)O)C=C(O)C=C1
- 3-hydroxybenzoate (MNXM1091763; chebi:16193), C7H5O3, charge -1, SMILES O=C([O-])C1=CC=CC(O)=C1
- CO2 (MNXM13; chebi:16526), CO2, charge 0, SMILES O=C=O
- H(+) (MNXM1; mnx:PROTON), H, charge 1, SMILES [H+]

The same reaction in each source database:
- KEGG: 4-Hydroxyphthalate <=> 3-Hydroxybenzoate + CO2
- ModelSEED: H+ + 4-Hydroxyphthalate = CO2 + 3-Hydroxybenzoate

Names: 4-hydroxyphthalate carboxy-lyase; 4-Hydroxyphthalate carboxy-lyase; R05375; 4,5-dihydroxyphthalate decarboxylase
EC numbers: 4.1.1.55 (4,5-dihydroxyphthalate decarboxylase)
Source identifiers: KEGG R05375, ModelSEED rxn03676
MetaNetX MNXR109525
